Organism: Homo sapiens

Regulation collected from pathway and interaction resources:
MAP3K3 (Mitogen-activated protein kinase kinase kinase 3) acts on [this gene product] [PhosphoPoint, SPIKE; PMID 14743216, 17145710]
PLK1 (Serine/threonine-protein kinase PLK1) activates [this gene product] [HPRD, PhosphoSite, SIGNOR, iPTMnet; PMID 21864708, 22869522]
STAT6 (Signal transducer and activator of transcription 6) regulates transcription of [this gene product] [PAZAR; PMID 21828071]
Phosphorylation at Ser331 by PLK1 [HPRD, PhosphoSite, SIGNOR; PMID 22869522]
Binding partners, no direction known: CSNK2A1 [BioGRID, HINT; PMID 19398558, 22869522]; HSP90AA1 [HINT, InnateDB, KEGG, Lit-BM-17, Wang; PMID 14761955, 16501598, 17466273, 18818696, 22869522, 17435760, 19875381]; HSP90B1 [InnateDB, Wang; PMID 16501598, 17466273]; NLRP2 [HINT, InnateDB; PMID 17420470, 17435760]; NLRP4 [HINT, InnateDB; PMID 17420470, 17435760]; NOD2 [HINT, InnateDB; PMID 17420470, 17435760]; SKP1 [HINT, HPRD, InnateDB, Lit-BM-17; PMID 12746458, 16501598, 18818696]

Intercellular roles and location: intracellular

Target: SUGT1
Identifier: Q9Y2Z0
Protein name: Protein SGT1 homolog